PDZD7 (Homo sapiens): relations recorded in Comparative Toxicogenomics Database

PDZD7 is affected by 2,2',5,5'-tetrachlorobiphenyl [PMID 36804509]; Aflatoxin B2 alpha [PMID 30157460]; Arsenic Trioxide [PMID 20458559]; MeIQx [PMID 20816883]; N(alpha)-methyl-L-tryptophan [PMID 31054353]; PhIP [PMID 20816883]; S-(1,2-dichlorovinyl)-L-cysteine [PMID 35811015]; aflatoxin B1 [PMID 27153756]; benzo[e]pyrene [PMID 30157460]; butanal [PMID 26079696]; clothianidin [PMID 29044138]; copper(II) sulfate [PMID 19549813]; dicrotophos [PMID 28302478]; lipopolysaccharide [PMID 35811015]; mercury dichloride [PMID 27188386]; methapyrilene [PMID 30157460]; niclosamide [PMID 36318118]; paracetamol [PMID 26690555]; perfluorooctanoic acid [PMID 36326898]; propanal [PMID 26079696]; urethane [PMID 28818685]; valproic acid [PMID 23527032, 29154799].